Transcription Factors CREBH, PPARa, and FOXO1 as Critical Hepatic Mediators of Diet-Induced Metabolic Dysregulation
The Transcription Factors CREBH, PPARa, and FOXO1 as Critical Hepatic Mediators of Diet-Induced Metabolic Dysregulation. Zhao Yang, et al. J Nutr Biochem. ;95:108633-108633. PMC8355060, F1

Overview of CREB3L3 regulation and activation. Transcription of Creb3l3 is upregulated by fasting through glucocorticoid receptor. Fasting or HFD treatment may also modulate activation of CREB3L3. Insulin induces phosphorylation of CREB3L3 precursor and prevents its cleavage by activating PI3K pathway. Responding to multiple metabolic signals, CREB3L3 initiates target genes involved in glucose and lipid metabolism.

Text mining of the figure suggests these Homo sapiens genes: CREB3L3, GSK3B, TG
